Reaction: H2O + beta-1,4-Di-(N-acetyl-D-glucosamine) <-> Acetate + beta-1,4-(N-Acetyl-D-glucosaminyl)-D-glucosamine (SABIO-RK)

Colletotrichum lindemuthianum: chitin deacetylase (EC 3.5.1.41), CDA (Q6DWK3). Source: Subsite structure of the endo-type chitin deacetylase from a deuteromycete, Colletotrichum lindemuthianum: an investigation using steady-state kinetic analysis and MS (PMID 12775215).
  beta-1,4-Di-(N-acetyl-D-glucosamine) + H2O => Acetate + beta-1,4-(N-Acetyl-D-glucosaminyl)-D-glucosamine; rate law Michaelis-Menten; recombinant; pH 8.5, 30 °C; kcat/Km(beta-1,4-Di-(N-acetyl-D-glucosamine)) 600 ± 200 M^-1 s^-1, concentration(unknown compound) 0.0055 mg/ml, concentration(beta-1,4-Di-(N-acetyl-D-glucosamine)) 0.002 to 0.03 M, kcat 11 ± 2 s^-1, Km(beta-1,4-Di-(N-acetyl-D-glucosamine)) 0.018 ± 0.002 M